Left side:
- campesine C [campesine C(1+)]: CHEBI:232511; formula C18H26N3O, charge 1; SMILES CC(=O)N1C[C@H](Cc2c[nH]c3ccccc23)[NH2+]C[C@@H]1C(C)C
- campesine A [campesine A(1+)]: CHEBI:232509; formula C16H24N3, charge 1; SMILES CC(C)[C@H]1CN[C@@H](Cc2c[nH]c3ccccc23)C[NH2+]1
- reduced [NADPH--hemoprotein reductase]: GENERIC:11964; reactive part FMNH2 (CHEBI:57618)
- O2 [dioxygen]: CHEBI:15379; formula O2, charge 0; SMILES O=O
Right side:
- campesine E [campesine E(1+)]: CHEBI:232515; formula C34H47N6O, charge 1; SMILES CC(=O)N1C[C@@H]2CC34c5ccccc5N[C@@H]3N3C[C@H](C(C)C)[NH2+]CC3CC43c4ccccc4N[C@@H]3N2C[C@@H]1C(C)C
- oxidized [NADPH--hemoprotein reductase]: GENERIC:11965; reactive part FMN (CHEBI:58210)
- 2 x H2O [water]: CHEBI:15377; formula H2O, charge 0; SMILES O
- 2 x H(+) [hydron]: CHEBI:15378; formula H, charge 1; SMILES [H+]
Reaction SMILES (left to right): CC(=O)N1C[C@H](CC2=CNC3=CC=CC=C23)[NH2+]C[C@@H]1C(C)C.CC(C)[C@H]1CN[C@@H](CC2=CNC3=CC=CC=C23)C[NH2+]1.CC1=C(C)C=C2C(=C1)NC1=C(NC(=O)NC1=O)N2C[C@H](O)[C@H](O)[C@H](O)COP(=O)([O-])[O-].O=O>>CC(=O)N1C[C@@H]2CC34C5=CC=CC=C5N[C@@H]3N3C[C@H](C(C)C)[NH2+]CC3CC43C4=CC=CC=C4N[C@@H]3N2C[C@@H]1C(C)C.CC1=C(C)C=C2C(=C1)/N=C1/C(=O)[N-]C(=O)N=C1N2C[C@H](O)[C@H](O)[C@H](O)COP(=O)([O-])[O-].[H]O[H].[H]O[H].[H+].[H+]
Status: approved, chemically balanced.

Enzymes curated in Swiss-Prot (1 proteins, 1 organisms):
- Aspergillus campestris (strain IBT 28561): cpsD, Cytochrome P450 monooxygenase cpsD (A0A2I1CSG1; physiological direction left-to-right; experimental; PMID:38527935)

Literature: PMID:38527935

These participants make up RHEA:82839: campesine C + campesine A + reduced [NADPH--hemoprotein reductase] + O2 = campesine E + oxidized [NADPH--hemoprotein reductase] + 2 H2O + 2 H(+)
